ZNF76 (zinc finger protein 76)
Homo sapiens, PhosphoSitePlus regulatory sites

Protein type: C2H2-type zinc finger protein
UniProt: P36508

Modified sites with a known effect (1):
- K411 sumoylation: IAYLSEVkEERDDIP | function: molecular association, regulation; activity, inhibited | process: transcription, altered | protein binding: TBP (disrupted) | PMID 15280358; 16337145
